Synergy of metal–organic frameworks and biomaterials for bone tissue engineering: recent advances, challenges, and future recommendations
The synergy of metal–organic frameworks and biomaterials for bone tissue engineering: recent advances, challenges, and future recommendations. Luan Minh Nguyen, et al. Nanoscale Adv. 2025 Jul 28;7(18). PMC12358947, F1

Schematic illustration of the fabrication and mechanism of l-Asp-Cu(ii) bioMOF for vascularized bone regeneration. Cul-Asp is synthesized through the coordination of Cu2+ ions and l-aspartic acid, enabling the sustained release of bioactive Cu2+. These ions activate the TGF-β/BMP signaling pathway, promoting neovascularization and accelerating bone tissue regeneration. This figure has been reproduced from ref. 58 with permission from Elsevier, copyright 2025

Possible Homo sapiens genes, matched automatically to the figure's text: VEGFD, VEGFA, ID2, SP7
